traf3ip1 (ZFIN:ZDB-GENE-040426-1146)
Organism: Danio rerio
Type: Gene Ontology causal activity model

Annotated activities:
- ift54 acts causally upstream of or within pronephros development [mutant phenotype: PMID 26487268, PMID 9007249]
- ift54 acts causally upstream of or within regulation of microtubule polymerization [mutant phenotype: PMID 26487268]
- ift54 acts causally upstream of or within cilium assembly [genetic interaction, mutant phenotype, sequence similarity: PMID 18364699, PMID 18369462, PMID 27207957]
- ift54 acts causally upstream of or within camera-type eye development [mutant phenotype: PMID 26487268]
- ift54 has protein binding; input ift20 [physical interaction: PMID 18364699]
- ift54 has protein binding; input rabep1 [physical interaction: PMID 18364699]